fructooligosaccharide
Mus musculus, Comparative Toxicogenomics Database, MeSH C116580

Interactions in context:
- fructooligosaccharide inhibits the reaction [Sodium Glutamate results in decreased expression of ADIPOQ protein] (PMID 32103741)
- fructooligosaccharide inhibits the reaction [Sodium Glutamate results in increased expression of FASN mRNA] (PMID 32103741)
- fructooligosaccharide inhibits the reaction [Sodium Glutamate results in increased expression of GPT protein] (PMID 32103741)
- fructooligosaccharide inhibits the reaction [Sodium Glutamate results in increased expression of INS1 protein] (PMID 32103741)

Effects on cell and tissue processes:
- fructooligosaccharide inhibits the reaction [Sodium Glutamate results in increased cholesterol biosynthetic process], in Serum (PMID 32103741)
- fructooligosaccharide inhibits the reaction [Sodium Glutamate affects host-mediated regulation of intestinal microbiota composition], in Feces (PMID 32103741)
- fructooligosaccharide inhibits the reaction [Sodium Glutamate results in increased inflammatory response], in Liver (PMID 32103741)
- fructooligosaccharide inhibits the reaction [Sodium Glutamate affects macrophage migration], in Peritoneal Cavity, Adipose Tissue (PMID 32103741)
- fructooligosaccharide inhibits the reaction [[Sodium Glutamate affects short-chain fatty acid biosynthetic process] which results in decreased abundance of Acetic Acid], in Feces (PMID 32103741)
- fructooligosaccharide inhibits the reaction [[Sodium Glutamate affects short-chain fatty acid biosynthetic process] which results in decreased abundance of Butyric Acid], in Feces (PMID 32103741)
- fructooligosaccharide inhibits the reaction [[Sodium Glutamate affects short-chain fatty acid biosynthetic process] which results in decreased abundance of propionic acid], in Feces (PMID 32103741)
- fructooligosaccharide inhibits the reaction [[Sodium Glutamate affects short-chain fatty acid biosynthetic process] which results in decreased abundance of propionic acid], in Serum (PMID 32103741)
